Myristic Acid
Danio rerio, Comparative Toxicogenomics Database, MeSH D019814

Effects on cell and tissue processes:
- [Arsenic affects fatty acid metabolic process] which results in increased abundance of Myristic Acid, in Intestines (PMID 39603049)
- [perfluorooctanoic acid results in increased fatty acid metabolic process] which results in increased abundance of Myristic Acid, in Embryo, Nonmammalian (PMID 33581636)
- [Polystyrenes results in increased abundance of Microplastics analog] inhibits the reaction [[Arsenic affects fatty acid metabolic process] which results in increased abundance of Myristic Acid], in Intestines (PMID 39603049)
- [bisphenol A affects lipid metabolic process] which affects the abundance of Myristic Acid, in Tissues (PMID 36152365)
- [bisphenol AF affects lipid metabolic process] which affects the abundance of Myristic Acid, in Tissues (PMID 36152365)
- [bisphenol B affects lipid metabolic process] which affects the abundance of Myristic Acid, in Tissues (PMID 36152365)
- [bisphenol F affects lipid metabolic process] which affects the abundance of Myristic Acid, in Tissues (PMID 36152365)
- [bisphenol S affects lipid metabolic process] which affects the abundance of Myristic Acid, in Tissues (PMID 36152365)
